# Targets of MATALPHA2

Organism: Saccharomyces cerevisiae S288C
Source: Saccharomyces Genome Database

Activated targets (1):
- DPI8 (YJL133C-A), Dpi8p: mitotic cell cycle

Repressed targets (8):
- TOS1 (YBR162C), Tos1p: mitotic cell cycle
- MHF2 (YDL160C-A), Mhf2p: mitotic cell cycle
- HO (YDL227C), Hop: mitotic cell cycle
- STE14 (YDR410C), protein-S-isoprenylcysteine carboxyl O-methyltransferase: mitotic cell cycle
- STE2 (YFL026W), alpha-factor pheromone receptor STE2: mitotic cell cycle
- YGL193C, uncharacterized protein: mitotic cell cycle
- AXL2 (YIL140W), Axl2p: mitotic cell cycle
- STE6 (YKL209C), ATP-binding cassette a-factor transporter STE6

Regulator gene: YCR039C, homeodomain mating type protein alpha2
